Organism: Shewanella sp. (strain ANA-3)

Sub-pathway: D-xylulose 5-phosphate from L-arabinose (bacterial route)
Step 1 of 3: L-arabinose isomerase, gene araA (Shewana3_2066), UniProt A0KWX7, EC 5.3.1.4
  beta-L-arabinopyranose = L-ribulose [RHEA:14821]
  Cofactors: Mn(2+)
  Evidence for the pathway: by sequence model

Pathway: L-arabinose degradation via L-ribulose (carbohydrate degradation) in Shewanella sp. (strain ANA-3).
